Equation: sucrose + phosphate = D-fructose + alpha-D-glucose 1-phosphate
Left side:
- sucrose: CHEBI:17992; formula C12H22O11, charge 0; SMILES OC[C@H]1O[C@@](CO)(O[C@H]2O[C@H](CO)[C@@H](O)[C@H](O)[C@H]2O)[C@@H](O)[C@@H]1O
- phosphate [hydrogenphosphate]: CHEBI:43474; formula HO4P, charge -2; SMILES O=P([O-])([O-])O
Right side:
- D-fructose [D-fructofuranose]: CHEBI:37721; formula C6H12O6, charge 0; SMILES OC[C@H]1OC(O)(CO)[C@@H](O)[C@@H]1O
- alpha-D-glucose 1-phosphate [α-D-glucose 1-phosphate(2−)]: CHEBI:58601; formula C6H11O9P, charge -2; SMILES O=P([O-])([O-])O[C@H]1O[C@H](CO)[C@@H](O)[C@H](O)[C@H]1O
Reaction SMILES (left to right): OC[C@H]1O[C@@](CO)(O[C@H]2O[C@H](CO)[C@@H](O)[C@H](O)[C@H]2O)[C@@H](O)[C@@H]1O.O=P([O-])([O-])O>>OC[C@H]1OC(O)(CO)[C@@H](O)[C@@H]1O.O=P([O-])([O-])O[C@H]1O[C@H](CO)[C@@H](O)[C@H](O)[C@H]1O
Status: approved, chemically balanced.

Enzymes curated in Swiss-Prot (4 proteins, 4 organisms):
- Bifidobacterium adolescentis (strain ATCC 15703 / DSM 20083 / NCTC 11814 / E194a): sucP (A0ZZH6; experimental; PMID:14740189, PMID:20691225)
- Streptococcus mutans serotype c (strain ATCC 700610 / UA159): gtfA (P10249; physiological direction left-to-right and right-to-left; experimental; PMID:2971020)
- Gillisella vitis (Agrobacterium vitis): (P33910)
- Leuconostoc mesenteroides: (Q59495)

Literature: PMID:14783033, PMID:4381552

Enzyme classification: EC 2.4.1.7, sucrose phosphorylase
Gene Ontology function: GO:0009018 sucrose phosphorylase activity
Cross-references: MetaCyc SUCROSE-PHOSPHORYLASE-RXN; KEGG R00803
Rhea entry RHEA:24048.
